Curated chemical-gene interactions, Comparative Toxicogenomics Database
Organism: Rattus norvegicus

The compound results in increased activity of protein:
- Cyp3a2, Cyp3a23-3a1 (PMID 22178124)

The compound results in increased expression of mRNA:
- Cyp3a2, Cyp3a23-3a1 (PMID 22178124)

Compound: shexiang baoxin (MeSH C526712)
